RHEA:70295: 3-sulfino-L-alanine + 2-oxoglutarate = 3-sulfinopyruvate + L-glutamate

Left side:
- 3-sulfino-L-alanine [3-sulfino-L-alanine(1−)]: CHEBI:61085; formula C3H6NO4S, charge -1; SMILES [NH3+][C@@H](CS(=O)[O-])C(=O)[O-]
- 2-oxoglutarate [2-oxoglutarate(2−)]: CHEBI:16810; formula C5H4O5, charge -2; SMILES O=C([O-])CCC(=O)C(=O)[O-]
Right side:
- 3-sulfinopyruvate [3-sulfinatopyruvate(2−)]: CHEBI:140699; formula C3H2O5S, charge -2; SMILES O=C([O-])C(=O)CS(=O)[O-]
- L-glutamate [L-glutamate(1−)]: CHEBI:29985; formula C5H8NO4, charge -1; SMILES [NH3+][C@@H](CCC(=O)[O-])C(=O)[O-]
Reaction SMILES (left to right): [NH3+][C@@H](CS(=O)[O-])C(=O)[O-].O=C([O-])CCC(=O)C(=O)[O-]>>O=C([O-])C(=O)CS(=O)[O-].[NH3+][C@@H](CCC(=O)[O-])C(=O)[O-]
Status: approved, chemically balanced.
Cross-references: MetaCyc 3-SULFINOALANINE-AMINOTRANSFERASE-RXN; KEGG R02619

Enzymes curated in Swiss-Prot (11 proteins, 11 organisms):
- Rattus norvegicus (Rat): Got1, Aspartate aminotransferase, cytoplasmic (P13221; physiological direction right-to-left; experimental; PMID:7113743)
- Bos taurus (Bovine): GOT1, Aspartate aminotransferase, cytoplasmic (P33097; physiological direction right-to-left; by similarity)
- Equus caballus (Horse): GOT1, Aspartate aminotransferase, cytoplasmic (P08906; physiological direction right-to-left; by similarity)
- Gallus gallus (Chicken): GOT1, Aspartate aminotransferase, cytoplasmic (P00504; physiological direction right-to-left; by similarity)
- Homo sapiens (Human): GOT1, Aspartate aminotransferase, cytoplasmic (P17174; physiological direction right-to-left; by similarity)
- Macaca fascicularis (Crab-eating macaque) (Cynomolgus monkey): GOT1, Aspartate aminotransferase, cytoplasmic (Q4R5L1; physiological direction right-to-left; by similarity)
- Mus musculus (Mouse): Got1, Aspartate aminotransferase, cytoplasmic (P05201; physiological direction right-to-left; by similarity)
- Oryctolagus cuniculus (Rabbit): GOT1, Aspartate aminotransferase, cytoplasmic (P12343; physiological direction right-to-left; by similarity)
- Pan troglodytes (Chimpanzee): GOT1, Aspartate aminotransferase, cytoplasmic (A5A6K8; physiological direction right-to-left; by similarity)
- Pongo abelii (Sumatran orangutan) (Pongo pygmaeus abelii): GOT1, Aspartate aminotransferase, cytoplasmic (Q5R691; physiological direction right-to-left; by similarity)
- Sus scrofa (Pig): GOT1, Aspartate aminotransferase, cytoplasmic (P00503; physiological direction right-to-left; by similarity)

Literature: PMID:7113743
